Source: MetaCyc pathway diagram

Processes:
1. O2 + 3,5-dichlorocatechol => 2 H+ + 2,4-dichloro-cis,cis-muconate
   catalysed by: TcbC; TfdC; chlorocatechol 1,2-dioxygenase
2. 2,4-dichloro-cis,cis-muconate + H+ => 2,4-dichloro-2,5-dihydro-5-oxofuran-2-acetate
   catalysed by: chloromuconate cycloisomerase; chloromuconate cycloisomerase I; ClcB
3. 2,4-dichloro-2,5-dihydro-5-oxofuran-2-acetate => chloride + 2-chloro-trans-dienelactone + H+
4. 2-chloro-trans-dienelactone => 2-chloro-cis-dienelactone
   catalysed by: 2-chloro-trans-dienelactone isomerase
5. 2-chloro-cis-dienelactone + H2O => 2-chloromaleylacetate + H+
   catalysed by: TfdE; TcbE; dienelactone hydrolase; ClcD
6. H+ + 2-chloromaleylacetate + NAD(P)H => NAD(P)+ + 5-chloro-3-oxoadipate
   catalysed by: MacA; maleylacetate reductase 1; TcpD; ClcE; PcpE; TcbF; LinF
7. 5-chloro-3-oxoadipate => 2-maleylacetate + chloride + H+
8. 2-maleylacetate + NAD(P)H + H+ => 3-oxoadipate + NAD(P)+
   catalysed by: ClcE; TftE; maleylacetate reductase; PcpE; LinF; TcbF; TcpD; maleylacetate reductase 1; MacA; PnpE

The pathway described above is: 3,5-dichlorocatechol degradation

Identifier: PWY-6084
